# Placenta Disorders
Organism: Homo sapiens
Source: DisGeNet, disease

Members (4):
1. IGF2, PRSS8, SPINT2, TNF